# NAPSA
Organism: Homo sapiens
Identifier: O96009
Protein name: Napsin-A

Regulation collected from pathway and interaction resources:
1. Signalling regulators without a cited paper, each activates NAPSA: JUN, NFKB1 [KEGG]
2. Transcription factors without a cited paper, each regulates transcription of NAPSA: CEBPB, MYC [ENCODE-distal, KEGG]; FOS [KEGG, PAZAR, DoRothEA confidence D]; NFKB1 [ENCODE-distal, KEGG, ReMap, DoRothEA confidence D]
3. Binding partners, no direction known: ETS1 [KEGG]; IRF5 [KEGG]; JUN [KEGG]

Intercellular roles and location: ecm, extracellular, intracellular, secreted